rentiapril
Rattus norvegicus, Comparative Toxicogenomics Database, MeSH C033437

Effects on cell and tissue processes:
- rentiapril results in decreased regulation of blood pressure, in Cardiovascular System (PMID 3038408)
